A compound

[Properties]
- Formula: C6H12NOSR

[Reactions]
- ATP + L-allo-Isoleucine + Peptidyl-carrier protein <=> AMP + Diphosphate + this compound (R11084, EC 6.2.1.46)
- this compound + Peptidyl-carrier protein <=> Peptidyl-carrier protein + this compound (R11103, EC 2.3.2.28)

The compound described above: L-allo-Isoleucyl-[peptidyl-carrier protein]
KEGG compound C21098

[Cross-references]
- PubChem: 310920479
